MIR4673 (Homo sapiens): relations recorded in Comparative Toxicogenomics Database

MIR4673 is affected by bisphenol A [PMID 31601247]; sodium fluoride [PMID 26339601].